Type: protein
Organism: Homo sapiens

Targets:
- [this protein] up-regulates the activity of L1CAM by phosphorylation at Ser1152. PMID 8663493
- [this protein] down-regulates the activity of BAD by phosphorylation at Ser118. PMID 10837486
- [this protein] down-regulates BAD by phosphorylation at Ser75. PMID 19282669
- [this protein] down-regulates the activity of MRE11 by phosphorylation at Ser676. PMID 24297933
- [this protein] down-regulates NFKBIA by phosphorylation at Ser32. PMID 20385620
- [this protein] down-regulates the activity of NR4A1 by phosphorylation at Ser351. PMID 11883936

Regulator: RPS6KA2
Identifier: Q15349
Protein name: Ribosomal protein S6 kinase alpha-2